Organism: Homo sapiens

Causal relations, from stimulus to outcome:
- NOTCH1 (Neurogenic locus notch homolog protein 1) is a component of RBPJ/NOTCH (complex).
  Evidence (PMID 7566092; Homo sapiens): Here we show that activated forms of mNotch associate with the human analogue of Su(H), KBF2/RBP-Jk and act as transcriptional activators through the KBF2-binding sites of the HES-1 promoter.
- rosiglitazone (chemical) up-regulates the activity of PPARG by chemical activation.
  Evidence (PMID 7768881; Chlorocebus aethiops): An antidiabetic thiazolidinedione is a high affinity ligand for peroxisome proliferator-activated receptor gamma (PPAR gamma)
- DLL1 (Delta-like protein 1) up-regulates the activity of NOTCH1 by binding.
  Evidence (PMID 16140393; Homo sapiens, B-lymphocyte): Notch signaling is a highly conserved pathway involved in cell fate choice during development with Delta and Jagged constituting the two evolutionary conserved families of Notch ligands. These ligands are transmembrane proteins with conserved biochemical structure that share their receptors and signal through a common mechanism. Upon ligand binding Notch receptors are proteoliticaly cleaved, the intracellular domain of Notch (NICD) is released and translocated to the nucleus, where it activates target genes. In mammals, four receptors and five ligands have been described. Delta-1, Delta-3 and Delta-4 are homologues to Drosophila Delta and Jagged-1 and Jagged-2 to Drosophila Serrate.
- CREB1 (Cyclic AMP-responsive element-binding protein 1) increases the expression of HES1 by transcriptional regulation (indirect).
  Evidence (PMID 14614508; Mus musculus, liver): HES-1 is a direct CREB target in vivo.
- CREB1 increases the expression of CEBPB by transcriptional regulation (indirect).
  Evidence (PMID 14593102; Mus musculus, MEF cell): Expression of constitutively active CREB strongly activated C/EBPbeta promoter-reporter genes, induced expression of endogenous C/EBPbeta, and caused adipogenesis in the absence of the hormonal inducers normally required
- GATA2 (Endothelial transcription factor GATA-2) increases the expression of GATA2 by transcriptional regulation (indirect).
  Evidence (PMID 27545880; Homo sapiens): GATA-2 phosphorylation facilitates GATA-2 chromatin occupancy at GATA-2 target genes. GATA-2 stimulates GATA2 transcription through positive autoregulation
- GATA2 down-regulates the activity of PPARG.
  Evidence (PMID 20510530; Homo sapiens): GATA2 interacts directly with PPARG and C/EBP a , which may deplete PPARG involved in the promotion of adipogenesis
- GATA2 down-regulates Adipogenesis (phenotype) (indirect).
  Evidence (PMID 11021798; Mus musculus): Constitutive gata-2 and gata-3 expression suppressed adipocyte differentiation and trapped cells at the preadipocyte stage.
- GATA2 down-regulates the quantity of PPARG by transcriptional regulation.
  Evidence (PMID 19772889; Homo sapiens): These findings indicate that fatty marrow replacement in AA patients can be explained by downregulation of GATA-2 and overexpression of PPARgamma in MSCs. Decreased expression of GATA-2 might be responsible for the pathogenesis and development of the clinical features of the disease.
- gamma-secretase (complex: PSEN1, NCSTN, APH1A, PSENEN) up-regulates the activity of NOTCH1 by cleavage.
  Evidence (PMID 25610395; Homo sapiens): The membrane-bound Notch segment that results from this cleavage, known as Notch Intracellular Truncation domain (NEXT), is a γ-secretase substrate. γ-Secretase performs the subsequent cleavage at S3, releasing Notch intracellular domain (NICD) from the membrane and allowing for signal transduction through binding with the CBL-1, Su(H), Lag-1 family of DNA binding proteins.
- CEBPB (CCAAT/enhancer-binding protein beta) up-regulates Adipogenesis (phenotype) (indirect).
  Evidence (PMID 11884404): Overexpression and ribozyme-mediated targeting of transcriptional coactivators CREB-binding protein and p300 revealed their indispensable roles in adipocyte differentiation through the regulation of peroxisome proliferator-activated receptor gamma.
  Evidence (PMID 25451943; Mus musculus, 3T3-L1 cell): Adipogenesis is controlled by a transcriptional cascade composed of a large number of transcriptional factors, among which CCAAT/enhancer-binding protein (C/EBP) β plays an essential role.
- CEBPB up-regulates the quantity of PPARG by transcriptional regulation.
  Evidence (PMID 16431920; Mus musculus): These data suggest that c/CEBP beta activates a single unified pathway of adipogenesis involving its stimulation of PPARgamma expression, which then activates C/EBP alpha expression by dislodging HDAC1 from the promoter for degradation in the proteasome
  Evidence (PMID 7557387; Mus musculus): Induction of C/EBP beta DNA-binding activity in NIH-3T3 beta 2 cells exposed to dexamethasone in the presence of insulin and fetal bovine serum activates the expression of an adipocyte-specific nuclear hormone receptor, PPAR gamma, that stimulates the conversion of these fibroblasts into committed preadipocytes
- CEBPB increases the expression of KLF5 by transcriptional regulation (indirect).
  Evidence (PMID 16054042; Mus musculus): Klf5 expression is induced by c/ebpbeta and delta. KLF5, in turn, acts in concert with c/ebpbeta/delta to activate the ppargamma2 promoter.
- PPARG (Peroxisome proliferator-activated receptor gamma) up-regulates Adipogenesis (phenotype) (indirect).
  Evidence (PMID 16150867; Mus musculus): Adipocyte differentiation is regulated largely through the actions of the peroxisome proliferator-activated receptor (PPAR) gamma nuclear receptor
- PPARG up-regulates the activity of CEBPA by transcriptional regulation (indirect).
  Evidence (PMID 16431920; Mus musculus, MEF cell, 3T3-L1 cell, 3T3-Swiss albino cell; Dislodging hdac1 from the promoter): These data suggest that c/ebp beta activates a single unified pathway of adipogenesis involving its stimulation of ppargamma expression, which then activates c/ebp alpha expression by dislodging hdac1 from the promoter for degradation in the proteasome
- NOTCH1 increases the expression of PPARG by transcriptional regulation (indirect).
  Evidence (PMID 12107827; Homo sapiens, skin): Addition of jag-1 peptide induced ikkalpha mediated nf-kappab activation, as well as increased ppargamma expression.
- NOTCH1 increases the expression of NOTCH1 by transcriptional regulation (indirect).
  Evidence (PMID 16990763; Homo sapiens, T-lymphocyte): Other notch target genes identi?ed In the thymoma cell line were dtx1 (gene for deltex1), i?-202, i?-204, i?-D3, adam19 (meltrinb).24 a number of other genes have been reported as being notch targets, including notch1 itself,28 nrarp in xenopus embryos,29 bcl2 in thymoma cells,30 ccnd1 (gene for cyclin d1) in a kidney cell line,31 dkn1a (gene for cyclindependent kinase inhibitor 1a (p21, cip1)) in keratinocytes32 and tcf3 (gene for e2a).
- NOTCH1 increases the expression of HES1 by transcriptional regulation (indirect).
  Evidence (PMID 19165418; Homo sapiens): Several lines of evidence have suggested that these genes are indeed direct notch target genes: a) the promoters of hes1, hes5 and hes7 as well as hey1, hey2 and heyl subfamily of hes, related with yrpw motif) can be activated by a constitutive active form of notch1.
- HES1 (Transcription factor HES-1) down-regulates Adipogenesis (phenotype) (indirect).
  Evidence (PMID 16282371; Mus musculus, 3T3-L1 cell): Notch signaling blocks differentiation of 3T3-L1 preadipocytes, and this can be mimicked by constitutive expression of the Notch target gene Hes-1
- HES1 represses the expression of PPARG by transcriptional regulation.
  Evidence (PMID 14614508; Homo sapiens, liver): CREB inhibits hepatic PPAR-gamma expression in the fasted state by stimulating the expression of the Hairy Enhancer of Split (HES-1) gene, a transcriptional repressor that is shown here to be a mediator of fasting lipid metabolism in vivo
  Evidence (PMID 14614508; Homo sapiens, Hep-G2 cell): Overexpression of HES-1 fully repressed PPAR-g even in the presence of the ACREB inhibitor, showing that HES-1 acts downstream of CREB
- HES1 down-regulates the activity of RBPJ/NOTCH (complex) by binding.
  Evidence (PMID 16682003; Mus musculus, heart): Here we show that hrt2 and hes1 interact with rbp-jkappa to negatively regulate notch-dependent activation of hrt and hes expression.
- HES1 represses the expression of NR3C1 by transcriptional regulation.
  Evidence (PMID 19129776; Homo sapiens): HES1 binding to the promoter of the NC3C1 gene inhibits its expression and results in insufficient production of the encoded glucocorticoid receptor- rendering these cells resistant to treatment with dexamethasone
- HES1 down-regulates the activity of NR3C1.
  Evidence (PMID 24300895; Homo sapiens, U2-OS cell): Altering the expression of HES1 did not obviously affect GR abundance (Figure 3A). However, genome-wide microarrays revealed that overexpression of HES1 resulted in inhibition of GR-mediated changes in the glucocorticoid regulated transcriptome, as compared to non-overexpressing controls
- NR3C1 (Glucocorticoid receptor) up-regulates the quantity of PPARG by transcriptional regulation (indirect).
  Evidence (PMID 8754811; Mus musculus, 3T3-L1 cell): Induction of peroxisome proliferator-activated receptor gamma during the conversion of 3T3 fibroblasts into adipocytes is mediated by C/EBPbeta, C/EBPdelta, and glucocorticoids. The dose of DEX required to promote maximal expression of PPARg mRNA is approximately 10 nM, which is within the range of the Kd for the association of DEX with the glucocorticoid receptor in 3T3-L1 cells.
- NR3C1 up-regulates the activity of CEBPB by binding.
  Evidence (PMID 9428795; Rattus norvegicus): We have shown that one of the functions of the GR to activate transcription of the AGP gene is to recruit C/EBPbeta and to maintain it bound at its target DNA sequences (SRU)
  Evidence (PMID 11279134; Mus musculus, 3T3-L1 cell): The differentiation of 3T3-L1 preadipocytes is regulated in part by a cascade of transcriptional events involving activation of the CCAAT/enhancer-binding proteins (C/EBPs) and peroxisome proliferator-activated receptor gamma (PPARgamma) by dexamethasone (DEX), 3-isobutyl-1-methylxanthine (MIX), and insulin
- NR3C1 increases the expression of PPARG by transcriptional regulation (indirect).
  Evidence (PMID 11279134; Mus musculus, 3T3-L1 cell): The differentiation of 3T3-L1 preadipocytes is regulated in part by a cascade of transcriptional events involving activation of the CCAAT/enhancer-binding proteins (C/EBPs) and peroxisome proliferator-activated receptor gamma (PPARgamma) by dexamethasone (DEX), 3-isobutyl-1-methylxanthine (MIX), and insulin
  Evidence (PMID 27777311; Mus musculus, preadipocyte cell line): We observed GR binding on or near Cebpβ, Cebpδ, Klf5, Klf9, Cebpα, and Pparγ gene loci at 4 h but not at 0 h of adipogenesis. Thus, at least one of the mechanisms by which GR promotes adipogenesis in culture is by directly activating the expression of multiple adipogenic TFs.
  Evidence (PMID 10649448; Mus musculus, 3T3-L1 cell): The dose of DEX required to promote maximal expression of PPARg mRNA is approximately 10 nM, which is within the range of the Kd for the association of DEX with the glucocorticoid receptor in 3T3-L1 cells
- NR3C1 increases the expression of CEBPB by transcriptional regulation (indirect).
  Evidence (PMID 27777311; Mus musculus, preadipocyte cell line): We show that in addition, DEX-bound GR directly promotes the expression of adipogenic TFs, including C/EBPβ, Klf5, Klf9, and C/EBPα.
- NR3C1 increases the expression of CEBPA by transcriptional regulation.
  Evidence (PMID 27777311; Mus musculus, preadipocyte cell line): We show that in addition, DEX-bound GR directly promotes the expression of adipogenic TFs, including C/EBPβ, Klf5, Klf9, and C/EBPα
  Evidence (PMID 11279134; Mus musculus, 3T3-L1 cell): The differentiation of 3T3-L1 preadipocytes is regulated in part by a cascade of transcriptional events involving activation of the CCAAT/enhancer-binding proteins (C/EBPs) and peroxisome proliferator-activated receptor gamma (PPARgamma) by dexamethasone (DEX), 3-isobutyl-1-methylxanthine (MIX), and insulin
- NR3C1 increases the expression of KLF5 by transcriptional regulation.
  Evidence (PMID 27777311; Mus musculus, preadipocyte cell line): We show that in addition, DEX-bound GR directly promotes the expression of adipogenic TFs, including C/EBPβ, Klf5, Klf9, and C/EBPα
- NR3C1 up-regulates the quantity of CEBPD by transcriptional regulation.
  Evidence (PMID 1840554; Mus musculus, 3T3-L1 cell): The expression levels of both C/EBPB and C/EBPD are increased dramatically during the time of hormonal stimulation (see Fig. 8). Furthermore, the C/EBPB- and C/EBPD encoding genes are activated directly by adipogenic hormones
  Evidence (PMID 10649448; Mus musculus, 3T3-L1 cell): We conclude that glucocorticoid-induced adipogenesis from bone marrow stromal cells is mediated through a reaction cascade in which dexamethasone transcriptionally activates C/EBPδ; C/EBPδ then binds to PPARγ2 promoter and transactivates PPARγ2 gene expression.
- CEBPA (CCAAT/enhancer-binding protein alpha) up-regulates Adipogenesis (phenotype) (indirect).
  Evidence (PMID 17139329; Mus musculus): C/EBPα induces many adipocyte genes directly, and in vivo studies indicate an important role for this factor in the development of adipose tissue.
  Evidence (PMID 25451943; Mus musculus, 3T3-L1 cell): Adipogenesis is controlled by a transcriptional cascade composed of a large number of transcriptional factors, among which CCAAT/enhancer-binding protein (C/EBP) ² plays an essential role.
- CEBPA up-regulates the quantity of CEBPA by transcriptional regulation.
  Evidence (PMID 11283671; Homo sapiens, myeloid leukemia cell): Here, we demonstrate that C/EBPα indeed activates its promoter in transient transfection assays in myeloid cells.
- KLF5 (Krueppel-like factor 5) up-regulates PPARG by transcriptional regulation (indirect).
  Evidence (PMID 16054042; Mus musculus): Klf5 expression is induced by c/ebpbeta and delta. KLF5, in turn, acts in concert with c/ebpbeta/delta to activate the ppargamma2 promoter.
- RBPJ/NOTCH (complex: NOTCH1, RBPJ, NOTCH) increases the expression of HES1 by transcriptional regulation.
  Evidence (PMID 7566092; Homo sapiens): Here we show that activated forms of mNotch associate with the human analogue of Su(H), KBF2/RBP-J kappa (refs 8,9) and act as transcriptional activators through the KBF2-binding sites of the HES-1 promoter.
- CEBPD (CCAAT/enhancer-binding protein delta) increases the expression of PPARG by transcriptional regulation (indirect).
  Evidence (PMID 10649448; Mus musculus, 3T3-L1 cell): We conclude that glucocorticoid-induced adipogenesis from bone marrow stromal cells is mediated through a reaction cascade in which dexamethasone transcriptionally activates C/EBPdelta; C/EBPdelta then binds to PPARgamma2 promoter and transactivates PPARgamma2 gene expression.
- CEBPD increases the expression of KLF5 by transcriptional regulation (indirect).
  Evidence (PMID 16054042; Mus musculus): Klf5 expression is induced by c/ebpbeta and delta. KLF5, in turn, acts in concert with c/ebpbeta/delta to activate the ppargamma2 promoter.

Genes: APH1A, CEBPA, CEBPB, CEBPD, CREB1, DLL1, GATA2, HES1, KLF5, NCSTN, NOTCH1, NOTCH2, NOTCH3, NOTCH4, NR3C1, PPARG, PSEN1, PSENEN, RBPJ

Pathway: FAP: Notch
SIGNOR pathway: SIGNOR-FapNOTCH

The activation of NOTCH pathway inhibits adipogenesis by blocking the expression of PPARγ and C/EBPα. The same effect can be obtained by overexpressing the Notch target gene Hes-1 in 3T3-L1 cells. The Notch pathway regulates both adipogenesis and osteogenesis of mesenchymal stem cells in a complex manner by directly targeting the adipogenesis master regulator genes or by interacting with other signaling pathways.